# Probable 9-cis-epoxycarotenoid dioxygenase NCED5, chloroplastic (NCED5, UniProt Q9C6Z1)

Organism: Arabidopsis thaliana
EC: 1.13.11.51

## Function
Has a 11,12(11',12') 9-cis epoxycarotenoid cleavage activity. Catalyzes the first step of abscisic-acid biosynthesis from carotenoids (By similarity).

## Reactions catalysed
Violaxanthin + Oxygen => 9-cis-Violaxanthin + 12'-Apo-beta-carotenal